ACTN3: pathway-derived functional interactions
Reactome functional interaction network. Organism: Homo sapiens.

ACTN3 acts on [activation, same reaction] RHOA.
ACTN3 acts on [activation] CRKL, PIK3CA, PIK3R1.
ACTN3 is acted on by [activation] RAC1.
ACTN3 is acted on by [catalysis, same complex, shared input] MYH3, MYH6, MYH8, MYL1, MYL2, MYL3, MYL4.
ACTN3 is functionally linked, without direction, to [same complex, same reaction, shared input] JAK2.
ACTN3 is functionally linked, without direction, to [same complex, shared input] CAPN1, HEL-S-105, ITGB1, KIRREL1, NPHS1, SPTAN1, VCL.
ACTN3 is functionally linked, without direction, to [same complex] ACTA1, BCAR1, CSK, DES, DKFZP666O0110, DMD, MYBPC1, MYBPC2, MYBPC3, NEB, TCAP, TMOD1, TNNC1, TNNC2, TNNI1, TNNI2, TNNI3, TNNT1, TNNT2, TNNT3, TPM1, TPM2, TPM3, TPM4, TTN, VIM.
ACTN3 is functionally linked, without direction, to [shared input] NOLC1.